A lipid-related gene of Homo sapiens (LIPID MAPS Proteome Database).

EC Number: 3.1.1.4
Catalytic Activity: Phosphatidylcholine + H(2)O = 1- acylglycerophosphocholine + a carboxylate. {ECO
Cofactor: Name=Ca(2+); Xref=ChEBI
Function: PA2 catalyzes the calcium-dependent hydrolysis of the 2- acyl groups in 3-sn-phosphoglycerides. Has a preference for arachidonic-containing phospholipids.
Similarity: Belongs to the phospholipase A2 family.
Subcellular Location: Secreted.
Tissue Specificity: Restricted to the brain, heart, lung, and placenta.
KEGG pathways: Fat digestion and absorption; Pancreatic secretion; Ras signaling pathway; Vascular smooth muscle contraction
GO function: calcium ion binding (IEA); phospholipase A2 activity (TAS)
GO process: glycerophospholipid biosynthetic process (TAS); inflammatory response (TAS); lipid catabolic process (IEA); phosphatidic acid biosynthetic process (TAS); phosphatidylcholine acyl-chain remodeling (TAS); phosphatidylethanolamine acyl-chain remodeling (TAS); phosphatidylglycerol acyl-chain remodeling (TAS); phosphatidylinositol acyl-chain remodeling (TAS); phosphatidylserine acyl-chain remodeling (TAS); phospholipid metabolic process (TAS); small molecule metabolic process (TAS)
GO component: extracellular region (TAS)
Domains: Phospholipase A2; Phospholipase A2 domain; Phospholipase A2, active site

This is PLA2G2E, phospholipase A2, group IIE (Homo sapiens).